VTI1B (vesicle transport through interaction with t-SNAREs homolog 1B (yeast))
Signalling relations curated in SPIKE. Organism: Homo sapiens.

- Downstream: VTI1B activates (+) the regulation of the regulation of Autolysosome by Amphisome by Lysosome, acting on Lysosome. endosomal v-SNARE [Furuta 2010, PMID 20089838]
- Interacts with: TNK2 (IP) [PMID 16169070]; NSF (IP) [PMID 20562859]; GOLGB1 (IP) [PMID 16169070]; STX8 (IP) [PMID 16189514]